zinc chloride
Saccostrea glomerata, Comparative Toxicogenomics Database, MeSH C016837

Zinc chloride results in decreased expression of protein:
- DDX4, HSPA8, HSPA9 (PMID 22030410)

Zinc chloride results in decreased expression of mRNA:
- DEF, HSP70, MT (PMID 23545341)
